Curated chemical-gene interactions, Comparative Toxicogenomics Database
Organism: Chlorocebus aethiops

Effects on cell and tissue processes:
- the compound analog results in decreased cell growth, in Vero Cells (PMID 30048736)

Compound: cinnamic acid (MeSH C029010)
